JNK signalling

Organism: Drosophila melanogaster
Source: Reactome R-DME-450724

Part of: Activation of Downstream Effectors
Contains the pathways:
- Formation of the cytosolic BSK 'scaffolding complex' (followed by: Formation of the nuclear AP-1 transcription factor 'scaffolding complex')
- Formation of the nuclear AP-1 transcription factor 'scaffolding complex' (followed by: Transcriptional activtion by AP-1 transcription factor)
- Transcriptional activtion by AP-1 transcription factor

Spatzle (SPZ) dimer binding leads to Toll (TL) receptor homodimerisation and activation.
Evidence (PubMed): 17563758, 17574020

Members (sub-pathways included) (6): Cka, Jra, bsk, hep, kay, puc